# The Tubulin (Tubulin) Family (TC 8.A.173)

Transporter Classification Database family. Class 8: Accessory Factors Involved in Transport; subclass 8.A: Auxiliary transport proteins. 2 transport systems.

8.A.173.1.1  Tubulin α1A (TubA1A or TUBA3) of 451 aas.
Example: Tubα1A of Homo sapiens
Protein: TUBA1A (Q71U36) - Tubulin alpha-1A chain - Homo sapiens (Human) - Cytoplasm

8.A.173.1.2  Tubulin B-1, TubB1, of 451 aas; 40% identical to TubA1.
Example: TubB1 of Homo sapiens
Protein: TUBB1 (Q9H4B7) - Tubulin beta-1 chain - Homo sapiens (Human) - Cytoplasm